Pathway figure: De Novo Pathway for the Synthesis of UDP-l-Ara and Other UDP Sugars from UDP-d-Glc via NAD(P)+-Dependent Dehydrogenation, Decarboxylation, and 4-Epimerization Reactions
Paper: The Biosynthesis of l-Arabinose in Plants. Emilie G. Burget, et al. Plant Cell. 2003 Feb;15(2):523-531. PMC141218, F1
